quercetin sulfate biosynthesis

Organisms with evidence: Arabidopsis thaliana col, Flaveria bidentis, Flaveria chlorifolia
Source: MetaCyc

Steps:
1. quercetin + 3'-phosphoadenylyl-sulfate => H+ + adenosine 3',5'-bisphosphate + quercetin 3-sulfate (EC 2.8.2.25; FLAVONOL-3-SULFOTRANSFERASE-RXN)
   enzyme: quercetin 3-sulfotransferase, gene not recorded
   enzyme: quercetin 3-sulfotransferase [Arabidopsis thaliana], encoded by AtST3a (AtST3a)
2. quercetin 3-sulfate + 3'-phosphoadenylyl-sulfate => adenosine 3',5'-bisphosphate + H+ + quercetin-3,4'-bissulfate (EC 2.8.2.27; 2.8.2.27-RXN)
   enzyme: quercetin 3-sulfate 4'-sulfotransferase, gene not recorded
3. quercetin-3,4'-bissulfate + 3'-phosphoadenylyl-sulfate => adenosine 3',5'-bisphosphate + quercetin 3, 4', 7-trisulfate (RXN-10130)
   no enzyme is linked to this step in the database
4. quercetin 3, 4', 7-trisulfate + 3'-phosphoadenylyl-sulfate => adenosine 3',5'-bisphosphate + H+ + quercetin 3, 3', 4', 7-tetrasulfate (RXN-10131)
   no enzyme is linked to this step in the database
5. quercetin 3-sulfate + 3'-phosphoadenylyl-sulfate => adenosine 3',5'-bisphosphate + H+ + quercetin-3,3'-bissulfate (EC 2.8.2.26; 2.8.2.26-RXN)
   enzyme: quercetin 3-sulfate 3'-sulfotransferase, gene not recorded
   follows step 1
6. quercetin-3,3'-bissulfate + 3'-phosphoadenylyl-sulfate => adenosine 3',5'-bisphosphate + quercetin 3,3',7-trissulfate (EC 2.8.2.28; 2.8.2.28-RXN)
   no enzyme is linked to this step in the database
7. quercetin 3,3',7-trissulfate + 3'-phosphoadenylyl-sulfate => adenosine 3',5'-bisphosphate + H+ + quercetin 3, 3', 4', 7-tetrasulfate (RXN-10132)
   no enzyme is linked to this step in the database
8. S-adenosyl-L-methionine + quercetin => H+ + isorhamnetin + S-adenosyl-L-homocysteine (EC 2.1.1.42; RXN-8262)
   enzyme: quercetin 3'-O-methyltransferase [Oryza sativa], encoded by ROMT-15 (Os08g0498100); cofactors: Mg2+
   enzyme: quercetin 3'-O-methyltransferase, gene not recorded (protein flavonol 3'-O-methyltransferase)
   enzyme: quercetin 3'-O-methyltransferase [Solanum habrochaites], encoded by MOMT1 (F2YTN4)
   enzyme: quercetin 3'-O-methyltransferase, gene not recorded; inhibited by p-chloromercuribenzoate, Ni2+
   enzyme: quercetin 3'-O-methyltransferase [Chrysosplenium americanum], encoded by OMT2 (Q42653), OMT1
   enzyme: quercetin 3'-O-methyltransferase [Arabidopsis thaliana], encoded by CCoAOMT7 (At4g26220); cofactors: Mg2+
   enzyme: quercetin 3'-O-methyltransferase [Oryza sativa], encoded by ROMT-9 (Os08g0157500)
   enzyme: quercetin 3'-O-methyltransferase [Mesembryanthemum crystallinum], encoded by PFOMT (Q6YI95); activated by Co2+, Mg2+, Ca2+, Zn2+; inhibited by Cu2+
   enzyme: quercetin 3'-O-methyltransferase [Arabidopsis thaliana], encoded by OMT1
   enzyme: quercetin 3'-O-methyltransferase [Glycine max], encoded by SOMT-9 (SOMT-9)
9. isorhamnetin + 3'-phosphoadenylyl-sulfate => adenosine 3',5'-bisphosphate + H+ + isorhamnetin 3-sulfate (RXN-10138)
   enzyme: isorhamnetin 3-sulfotransferase, gene not recorded
10. isorhamnetin 3-sulfate + 3'-phosphoadenylyl-sulfate => H+ + adenosine 3',5'-bisphosphate + isorhamnetin 3, 4'-bisulfate (RXN-10244)
   enzyme: isorhamnetin 3-sulphate 4'-sulfotransferase, gene not recorded

Genes (9): AtST3a, ROMT-15, MOMT1, OMT2, CCoAOMT7, ROMT-9, PFOMT, OMT1, SOMT-9

Identifier: PWY-6199
Synonyms: quercetin sulphate biosynthesis
Pathway class: Flavonol Biosynthesis
Linked pathways: quercetin -> flavonol biosynthesis -> quercetin glycoside biosynthesis (Arabidopsis) -> methylquercetin biosynthesis
Expected taxonomic range: Viridiplantae
References: PMID 17095238, 17587669, 16666908, 1741382, 1309801

Summary:
Flavonoids are a class of plant secondary metabolites widely distributed in the plant kingdom. Over 10,000 flavonoids have been described in the literature [PMID 17587669]. They display important functions as attractants for pollinators, protective agents against UV light and various pathogens, antibiotics, and signal molecules involved in symbiosis with Rhizobia. Apart from their biological functions, they are also known for their antioxidant and anticancer and other bioactivities in humans.

Flavonoids are usually found as water-soluble glycosides. However, the occurrence of methoxylated, acylated or sulfated derivatives of flavonoids have also been reported in plants. The presence of over 80 different flavonoids sulfates has been reported from various plant species [Barron88].

Enzymatic sulfonation of flavonoids is catalyzed by a family of sulfotransferases (STs) that transfer the sulfonate group of 3'-phosphoadenylyl-sulfate to the hydroxyl group of a flavonoid to produce a sulfate flavonoid ester.
